EC 1.3.1.19: cis-1,2-dihydrobenzene-1,2-diol dehydrogenase (BRENDA)
Reaction: cis-1,2-dihydrobenzene-1,2-diol + NAD+ = catechol + NADH + H+
Class: Oxidoreductases > Acting on the CH-CH group of donors > With NAD+ or NADP+ as acceptor
Synonyms: benzene dihydrodiol dehydrogenase, cis-1,2-dihydrocyclohexa-3,5-diene oxidoreductase, cis-benzene dihydrodiol dehydrogenase, cis-benzene glycol dehydrogenase, naphthalene cis-1,2-dihydrodiol dehydrogenase, NDDH
KEGG pathways: Benzoate degradation; Chlorocyclohexane and chlorobenzene degradation; Microbial metabolism in diverse environments; Polycyclic aromatic hydrocarbon degradation
MetaCyc pathways: benzene degradation I (aerobic); chlorobenzene degradation; toluene degradation to 2-hydroxypentadienoate (via toluene-cis-diol)

Protein in Pseudomonas putida: studied in [Artymiuk 1977, Fong 1996, Fong 1999, Di Gennaro 2010]; biotype B [Gibson 1968]; ML2 [Allen 2002]
Natural substrates and products in Pseudomonas putida: cis-1,2-dihydrobenzene-1,2-diol + NAD+ -> catechol + NADH [Artymiuk 1977, Gibson 1968, Fong 1996, Fong 1999, Allen 2002]
Substrates and products in Pseudomonas putida: cis-1,2-dihydrobenzene-1,2-diol + NAD+ -> catechol + NADH (specific for the cis-form of benzene glycol and for NAD+ as a hydrogen acceptor) [Gibson 1968]; 1,2-propanediol + NAD+ -> propen-1,2-diol + NADH [Fong 1996, Fong 1999]; cis-1,2-cyclohexanediol + NAD+ -> cyclohex-1-ene-1,2-diol + NADH [Fong 1996, Fong 1999]; glycerol + NAD+ -> ? [Fong 1999]; 5-methyl-hex-4-ene-1,2-diol + NAD+ -> 5-methyl-hex-1,4-diene-1,2-diol + NADH + H+ (25% of activity with cis-1,2-dihydrobenzene-1,2-diol) [Allen 2002]; 7-methyl-oct-6-ene-1,2-diol + NAD+ -> 7-methyl-oct-1,6-diene-1,2-diol + NADH + H+ (13% of activity with cis-1,2-dihydrobenzene-1,2-diol) [Allen 2002]; butane-1,2-diol + NAD+ -> but-1-ene-1,2-diol + NADH (29% of activity with cis-1,2-dihydrobenzene-1,2-diol) [Allen 2002]; cis-1,2-dihydrobenzene-3-bromo-(R,R)-1,2-diol + NAD+ -> 3-bromocatechol + NADH (7% of activity with cis-1,2-dihydrobenzene-1,2-diol) [Allen 2002]; cis-1,2-dihydrobenzene-3-chloro-(R,R)-1,2-diol + NAD+ -> 3-chlorocatechol + NADH (22% of activity with cis-1,2-dihydrobenzene-1,2-diol) [Allen 2002]; cis-1,2-dihydrobenzene-3-fluoro-(R,R)-1,2-diol + NAD+ -> 3-fluorocatechol + NADH (35% of activity with cis-1,2-dihydrobenzene-1,2-diol) [Allen 2002]; decane-1,2-diol + NAD+ -> dec-1-ene-1,2-diol + NADH (8% of activity with cis-1,2-dihydrobenzene-1,2-diol) [Allen 2002]; nonane-1,2-diol + NAD+ -> non-1-ene-1,2-diol + NADH (15% of activity with cis-1,2-dihydrobenzene-1,2-diol) [Allen 2002]; pentane-1,2-diol + NAD+ -> pent-1-ene-1,2-diol + NADH (28% of activity with cis-1,2-dihydrobenzene-1,2-diol) [Allen 2002]; propane-1,2-diol + NAD+ -> prop-1-ene-1,2-diol + NADH (36% of activity with cis-1,2-dihydrobenzene-1,2-diol) [Allen 2002]; trimethylbutane-1,2-diol + NAD+ -> trimethylbut-1-ene-1,2-diol + NADH (21% of activity with cis-1,2-dihydrobenzene-1,2-diol) [Allen 2002]
Cofactors in Pseudomonas putida: NAD+ [Artymiuk 1977, Gibson 1968, Fong 1996, Fong 1999, Allen 2002]
Metals and ions in Pseudomonas putida: no metal ions requirement [Fong 1999]
Activators (+) in Pseudomonas putida: ethanol [Gibson 1968]; Fe2+ [Gibson 1968]; L-cysteine [Gibson 1968]
KM in Pseudomonas putida: 0.0665 mM for cis-1,2-dihydrobenzene-1,2-diol (cosubstrate NAD+) [Gibson 1968]; 0.57 mM for NAD+ [Gibson 1968]; 0.01 mM for cis-1,2-dihydrobenzene-1,2-diol (cosubstrate NAD+) [Fong 1999]; 0.22 mM for NAD+ [Fong 1999]; 46 mM for glycerol (cosubstrate NAD+) [Fong 1999]; 0.068 mM for NAD+ (30°C, pH 8.0) [Allen 2002]; 0.12 mM for cis-1,2-dihydrobenzene-1,2-diol (30°C, pH 8.0) [Allen 2002]
Specific activity in Pseudomonas putida: 68 µmol/min/mg (glycerol, NAD+) [Fong 1999]; 153 µmol/min/mg (cis-1,2-dihydrobenzene-1,2-diol, NAD+) [Fong 1999]; 313 µmol/min/mg (cis-1,2-cyclohexanediol, NAD+) [Fong 1999]; 513 µmol/min/mg (1,2-propanediol, NAD+) [Fong 1999]; 27.5 µmol/min/mg [Allen 2002]
Subunits in Pseudomonas putida: tetramer (4 * 110000, X-ray analysis) [Artymiuk 1977]; tetramer (4 * 39000, SDS-PAGE) [Fong 1996, Fong 1999]; hexamer (6 * 40000, SDS-PAGE) [Allen 2002]
Molecular weight in Pseudomonas putida: 110000 Da (4 * 110000, X-ray analysis) [Artymiuk 1977]; 39000 Da (4 * 39000, SDS-PAGE) [Fong 1996, Fong 1999]; 166000 Da (PAGE) [Fong 1999]; 40000 Da (6 * 40000, SDS-PAGE) [Allen 2002]; 220000 Da (gel filtration) [Allen 2002]
pH optimum in Pseudomonas putida: 7.2 (with NAD+ as cofactor, 83 mM potassium phosphate buffer) [Gibson 1968]; 9 (with NAD+ as cofactor, 100 mM potassium carbonate buffer) [Fong 1999]
Temperature optimum in Pseudomonas putida: 30 °C (enzyme assay) [Fong 1999]
Stability in Pseudomonas putida: unstable [Gibson 1968, Fong 1999]
Storage in Pseudomonas putida: less stable at 4°C than at -20°C, loss of activity at 4°C gradually over a few days [Fong 1999]
Crystal structure in Pseudomonas putida: dialysis [Artymiuk 1977]
Cloning in Pseudomonas putida: gene bedD encoding cis-benzene dihydrodiol dehydrogenase on the natural plasmid pHMT112, expressed in Escherichia coli [Fong 1996]; sequenze similarity to glycerol dehydrogenase of Escherichia coli [Fong 1996]
Purification in Pseudomonas putida: dye-affinity chromatography and NAD+ agarose chromatography [Fong 1996, Fong 1999]; Q-Sepharose, Superdex 200, Mono Q [Allen 2002]
Application in Pseudomonas putida: analysis (Escherichia coli, which carry genes coding for benzene dioxygenase and benzene dihydrodiol dehydrogenase, can be used to monitor benzene pollution in environmental airsamples collected from an oil refinery. The procedures involving whole-cell bioassays determine the concentration of benzene through benzene dioxygenase activity, which allows for direct correlation of oxygen consumption, and through the benzene dihydrodiol dehydrogenase that causes catechol accumulation and restores NADH necessary for the activity of the first enzyme. The assay is sensitive enough to detect the benzene vapor at a concentration level of 0.01 mM in about 30 min. The assay is applicalble to on-line monitoring of benzene concentration, no particular treatment of environmental samples is required) [Di Gennaro 2010]
Names used in Pseudomonas putida: cis-benzene glycol dehydrogenase [Artymiuk 1977, Gibson 1968]; cis-benzene dihydrodiol dehydrogenase [Fong 1996]; cis-benzene dihydrodiol dehydrogenase (bedD enzyme) [Fong 1999]

Protein in Pseudomonas sp.: studied in [Axcell 1973]
Natural substrates and products in Pseudomonas sp.: cis-1,2-dihydrobenzene-1,2-diol + NAD+ -> catechol + NADH [Axcell 1973]
Substrates and products in Pseudomonas sp.: cis-1,2-dihydrobenzene-1,2-diol + NAD+ -> catechol + NADH (specific for the cis-form of benzene glycol and for NAD+ as a hydrogen acceptor) [Axcell 1973]
Cofactors in Pseudomonas sp.: NAD+ [Axcell 1973]
Metals and ions in Pseudomonas sp.: Fe2+ (optimum Fe2+ concentration 0.1 mM) [Axcell 1973]
Activators (+) in Pseudomonas sp.: Fe2+ [Axcell 1973]
Inhibitors (-) in Pseudomonas sp.: 1,10-phenanthroline [Axcell 1973]; p-chloromercuribenzoic acid [Axcell 1973]
KM in Pseudomonas sp.: 0.0435 mM for NAD+ [Axcell 1973]; 0.286 mM for cis-1,2-dihydrobenzene-1,2-diol (cosubstrate NAD+) [Axcell 1973]
Specific activity in Pseudomonas sp.: 19.1 µmol/min/mg (cis-1,2-dihydrobenzene-1,2-diol, NAD+) [Axcell 1973]
Subunits in Pseudomonas sp.: tetramer (4 * 110000, SDS-PAGE) [Axcell 1973]
Molecular weight in Pseudomonas sp.: 110000 Da (4 * 110000, SDS-PAGE) [Axcell 1973]; 440000 Da (ultracentrifugation) [Axcell 1973]
pH optimum in Pseudomonas sp.: 7.4 (with NAD+ as cofactor and Fe2+ ions, 25 mM potassium phosphate buffer) [Axcell 1973]
Temperature optimum in Pseudomonas sp.: 30 °C (enzyme assay) [Axcell 1973]
pH stability in Pseudomonas sp.: 7.9 (in 25 mM-potassium phosphate buffer) [Axcell 1973]
Stability in Pseudomonas sp.: dilution, 0-4°C, sharp fall in activity in the first 5-10 h [Axcell 1973]; loss of activity by ammonium sulfate precipitation and subsequent dialysis, restored by Fe2+ [Axcell 1973]
Storage in Pseudomonas sp.: 0-4°C or frozen at -22°C, concentrated solution, several weeks [Axcell 1973]
Names used in Pseudomonas sp.: cis-1,2-dihydrocyclohexa-3,5-diene oxidoreductase [Axcell 1973]

Protein in Pseudomonas fluorescens: studied in [Leneva 2010, Di Gennaro 2013]
Natural substrates and products in Pseudomonas fluorescens: naphthalene-cis-1,2-dihydrodiol + NAD+ -> ? [Leneva 2010]
Substrates and products in Pseudomonas fluorescens: NDDH is inactive against cis-1,2-dihydronaphthalene and salicylaldehyde [Leneva 2010]
Cofactors in Pseudomonas fluorescens: NAD+ (dependent on) [Leneva 2010]
KM in Pseudomonas fluorescens: 0.066 mM for naphthalene-cis-1,2-dihydrodiol (pH 7.2, 45°C) [Leneva 2010]
Specific activity in Pseudomonas fluorescens: 0.098 µmol/min/mg (crude enzyme extract, pH 7.2, 45°C) [Leneva 2010]; 5.1 µmol/min/mg (purified native enzyme, pH 7.2, 45°C) [Leneva 2010]
Function in Pseudomonas fluorescens: metabolism (the enzyme is involved in the metabolism and degradation of naphthalene) [Leneva 2010]
Source tissue in Pseudomonas fluorescens: culture condition:naphthalene-grown cell [Leneva 2010]
Subunits in Pseudomonas fluorescens: homohexamer (6 * 27000, SDS-PAGE) [Leneva 2010]
Molecular weight in Pseudomonas fluorescens: 27000 Da (6 * 27000, SDS-PAGE) [Leneva 2010]; 160000 Da (gel filtration) [Leneva 2010]
pH optimum in Pseudomonas fluorescens: 7.2 [Leneva 2010]
pH range in Pseudomonas fluorescens: 5-9 (activity range) [Leneva 2010]
Temperature optimum in Pseudomonas fluorescens: 45 °C [Leneva 2010]
Temperature range in Pseudomonas fluorescens: 5-60 °C (activity range) [Leneva 2010]
Storage in Pseudomonas fluorescens: enzyme activity is retained during purification and storage in 100 mM Tris-HCl buffer, pH 7.2, containing 5% ethanol [Leneva 2010]
Purification in Pseudomonas fluorescens: native enzyme from strain 26K by anion exchange and hydrophobic interaction chromatography [Leneva 2010]
Application in Pseudomonas fluorescens: synthesis (preparation of two recombinant strains each containing two enzymatic activities mutually expressed through regulated systems for production of functionalized epoxides in one-pot reactions. The gene coding for styrene monooxygenase from Pseudomonas fluorescens ST and the gene coding for naphthalene dihydrodiol dehydrogenase from Pseudomonas fluorescens N3 are expressed either in Pseudomonas putida PaW340 or in Escherichia coli. The combination of the enzymes allows to obtain the transformation of allylic primary alcohols into alpha,beta-epoxy acids) [Di Gennaro 2013]
Names used in Pseudomonas fluorescens: naphthalene cis-1,2-dihydrodiol dehydrogenase [Leneva 2010]; NDDH [Leneva 2010]

Protein in Pseudomonas putida ML2: studied in [Artymiuk 1977, Fong 1996, Fong 1999]; ML2 [Allen 2002]
Natural substrates and products in Pseudomonas putida ML2: cis-1,2-dihydrobenzene-1,2-diol + NAD+ -> catechol + NADH [Artymiuk 1977, Fong 1996, Fong 1999, Allen 2002]
Substrates and products in Pseudomonas putida ML2: 1,2-propanediol + NAD+ -> propen-1,2-diol + NADH [Fong 1996, Fong 1999]; cis-1,2-cyclohexanediol + NAD+ -> cyclohex-1-ene-1,2-diol + NADH [Fong 1996, Fong 1999]; glycerol + NAD+ -> ? [Fong 1999]; 5-methyl-hex-4-ene-1,2-diol + NAD+ -> 5-methyl-hex-1,4-diene-1,2-diol + NADH + H+ (25% of activity with cis-1,2-dihydrobenzene-1,2-diol) [Allen 2002]; 7-methyl-oct-6-ene-1,2-diol + NAD+ -> 7-methyl-oct-1,6-diene-1,2-diol + NADH + H+ (13% of activity with cis-1,2-dihydrobenzene-1,2-diol) [Allen 2002]; butane-1,2-diol + NAD+ -> but-1-ene-1,2-diol + NADH (29% of activity with cis-1,2-dihydrobenzene-1,2-diol) [Allen 2002]; cis-1,2-dihydrobenzene-3-bromo-(R,R)-1,2-diol + NAD+ -> 3-bromocatechol + NADH (7% of activity with cis-1,2-dihydrobenzene-1,2-diol) [Allen 2002]

Natural substrates and products in Pseudomonas putida 8859: cis-1,2-dihydrobenzene-1,2-diol + NAD+ -> catechol + NADH [Allen 2002]
Substrates and products in Pseudomonas putida 8859: 5-methyl-hex-4-ene-1,2-diol + NAD+ -> 5-methyl-hex-1,4-diene-1,2-diol + NADH + H+ (25% of activity with cis-1,2-dihydrobenzene-1,2-diol) [Allen 2002]; 7-methyl-oct-6-ene-1,2-diol + NAD+ -> 7-methyl-oct-1,6-diene-1,2-diol + NADH + H+ (13% of activity with cis-1,2-dihydrobenzene-1,2-diol) [Allen 2002]; butane-1,2-diol + NAD+ -> but-1-ene-1,2-diol + NADH (29% of activity with cis-1,2-dihydrobenzene-1,2-diol) [Allen 2002]; cis-1,2-dihydrobenzene-3-bromo-(R,R)-1,2-diol + NAD+ -> 3-bromocatechol + NADH (7% of activity with cis-1,2-dihydrobenzene-1,2-diol) [Allen 2002]

Protein in Pseudomonas veronii: studied in [de Lima-Morales 2015]
Natural substrates and products in Pseudomonas veronii: cis-1,2-dihydrobenzene-1,2-diol + NAD+ -> catechol + NADH + H+ [de Lima-Morales 2015]
Cofactors in Pseudomonas veronii: NAD+ [de Lima-Morales 2015]
Source tissue in Pseudomonas veronii: culture condition:benzene-grown cell [de Lima-Morales 2015]
Names used in Pseudomonas veronii: benzene dihydrodiol dehydrogenase [de Lima-Morales 2015]

Protein in Rhodococcus sp. 33: studied in [Gutierrez 2015]
Localisation in Rhodococcus sp. 33: cytoplasm [Gutierrez 2015]
Source tissue in Rhodococcus sp. 33: culture condition:benzene-grown cell [Gutierrez 2015]
Names used in Rhodococcus sp. 33: cis-benzene dihydrodiol dehydrogenase [Gutierrez 2015]

Protein in Pseudomonas fluorescens 26K: studied in [Leneva 2010]
Natural substrates and products in Pseudomonas fluorescens 26K: naphthalene-cis-1,2-dihydrodiol + NAD+ -> ? [Leneva 2010]
Substrates and products in Pseudomonas fluorescens 26K: NDDH is inactive against cis-1,2-dihydronaphthalene and salicylaldehyde [Leneva 2010]

Protein in Pseudomonas veronii 1YB2 / Pseudomonas veronii 1YdBTEX2: studied in [de Lima-Morales 2015]
Natural substrates and products in Pseudomonas veronii 1YB2 / Pseudomonas veronii 1YdBTEX2: cis-1,2-dihydrobenzene-1,2-diol + NAD+ -> catechol + NADH + H+ [de Lima-Morales 2015]

Protein in Pseudomonas putida MST: studied in [Di Gennaro 2010]

Protein in Pseudomonas fluorescens N3: studied in [Di Gennaro 2013]

References:
[Artymiuk 1977] Artymiuk, P.J.; Blake, C.C.F.; Geary, P.J. Crystalline cis-benzene glycol dehydrogenase from Pseudomonas putida (1977), J. Mol. Biol., 111, 203-205.
[Axcell 1973] Axcell, B.C.; Geary, P.J. The metabolism of benzene by bacteria. Purification and some properties of the enzyme cis-1,2-dihydroxycyclohexa-3,5-diene (nicotinamide adenine dinucleotide) oxidoreductase (cis-benzene glycol dehydrogenase) (1973), Biochem. J., 136, 927-934.
[Gibson 1968] Gibson, D.T.; Koch, J.R.; Kallio, R.E. Oxidative degradation of aromatic hydrocarbons by microorganisms. I. Enzymatic formation of catechol from benzene (1968), Biochemistry, 7, 2653-2662.
[Fong 1996] Fong, K.P.Y.; Goh, C.B.H.; Tan, H.M. Characterization and expression of the plasmid-borne bedD gene from Pseudomonas putida ML2, which codes for a NAD+-dependent cis-benzene dihydrodiol dehydrogenase (1996), J. Bacteriol., 178, 5592-5601.
[Fong 1999] Fong, K.P.Y.; Tan, H.M. Characterization of a novel cis-benzene dihydrodiol dehydrogenase from Pseudomonas putida ML2 (1999), FEBS Lett., 451, 5-9.
[Allen 2002] Allen, C.C.R.; Walker, C.E.; Sharma, N.D.; Kerley, N.A.; Boyd, D.R.; Dalton, H. Selectivity studies of the benzene cis-dihydrodiol dehydrogenase enzyme from Pseudomonas putida ML2 with Vicinal diol substrates (2002), Biocatal. Biotransform., 20, 257-264.
[Leneva 2010] Leneva, N.A.; Kolomytseva, M.P.; Baskunov, B.P.; Golovleva, L.A. Enzymes of naphthalene metabolism by Pseudomonas fluorescens 26K strain (2010), Biochemistry (Moscow), 75, 562-569.
[Di Gennaro 2010] Di Gennaro, P.; Bruzzese, N.; Anderlini, D.; Aiossa, M.; Papacchini, M.; Campanella, L.; Bestetti, G. Development of microbial engineered whole-cell systems for environmental benzene determination (2010), Ecotoxicol. Environ. Saf., 74, 542-549.
[Di Gennaro 2013] Di Gennaro, P.; Kazandjian, L.V.; Mezzetti, F.; Sello, G. Regulated expression systems for the development of whole-cell biocatalysts expressing oxidative enzymes in a sequential manner (2013), Arch. Microbiol., 195, 269-278.
[de Lima-Morales 2015] de Lima-Morales, D.; Chaves-Moreno, D.; Wos-Oxley, M.L.; Jauregui, R.; Vilchez-Vargas, R.; Pieper, D.H. Degradation of benzene by Pseudomonas veronii 1YdBTEX2 and 1YB2 is catalyzed by enzymes encoded in distinct catabolism gene clusters (2015), Appl. Environ. Microbiol., 82, 167-173.
[Gutierrez 2015] Gutierrez, T.; Couperwhite, I. Benzene-induced expression of proteins in a Rhodococcus species revealed by analysis of highly purified subcellular fractions (2015), Asian J. Microbiol. Biotechnol. Environ. Sci., 17, 557-566.